Systems Biology of Tissue-Specific Response to Anaplasma phagocytophilum Reveals Differentiated Apoptosis in the Tick Vector Ixodes scapularis
Systems Biology of Tissue-Specific Response to Anaplasma phagocytophilum Reveals Differentiated Apoptosis in the Tick Vector Ixodes scapularis . Nieves Ayllón, et al. PLoS Genet. 2015 Mar;11(3):e1005120. PMC4376793, Fig 11

The number of highly differentially expressed genes and represented proteins was higher in tick midguts than in salivary glands, suggesting a higher impact of bacterial infection in midgut cells probably associated with A. phagocytophilum developmental cycle. In tick midguts, A. phagocytophilum inhibited cell apoptosis to facilitate and establish infection through up-regulation of the JAK/STAT pathway genes. In tick salivary glands, down-regulation of Porin resulted in the inhibition of the Cytochrome c release that inhibited the mitochondrially-induced intrinsic apoptosis pathway to facilitate bacterial infection. This effect was contrasted in part by the induction of the extrinsic apoptosis pathway through the inhibition of FAS proteins.

Automatic matches of the figure's words to Homo sapiens gene names (unchecked): STAT5B, CASP8, FASLG, STAT5A, BCL2, STAT6, STAT3, TYK2, JAK2, FAS, STAT4, STAT1, STAT2, JAK3, JAK1
